Organism: Synechocystis sp. (strain ATCC 27184 / PCC 6803 / Kazusa)

Sub-pathway: isopentenyl diphosphate from 1-deoxy-D-xylulose 5-phosphate
Step 1 of 6: 1-deoxy-D-xylulose 5-phosphate reductoisomerase, gene dxr (sll0019), UniProt Q55663, EC 1.1.1.267
  1-deoxy-D-xylulose 5-phosphate + NADPH + H(+) => 2-C-methyl-D-erythritol 4-phosphate + NADP(+) [RHEA:13717]
  Cofactors: Mg(2+), Mn(2+)
  Evidence for the pathway: by sequence model
Step 2 of 6: 2-C-methyl-D-erythritol 4-phosphate cytidylyltransferase, gene ispD (slr0951), UniProt P74323, EC 2.7.7.60
  2-C-methyl-D-erythritol 4-phosphate + CTP + H(+) = 4-CDP-2-C-methyl-D-erythritol + diphosphate [RHEA:13429]
  Evidence for the pathway: by sequence model
Step 3 of 6: 4-diphosphocytidyl-2-C-methyl-D-erythritol kinase, gene ispE (sll0711), UniProt P72663, EC 2.7.1.148
  4-CDP-2-C-methyl-D-erythritol + ATP = 4-CDP-2-C-methyl-D-erythritol 2-phosphate + ADP + H(+) [RHEA:18437]
  Function: Catalyzes the phosphorylation of the position 2 hydroxy group of 4-diphosphocytidyl-2C-methyl-D-erythritol.
  Evidence for the pathway: by sequence model
Step 4 of 6: 2-C-methyl-D-erythritol 2,4-cyclodiphosphate synthase, gene ispF (slr1542), UniProt P73426, EC 4.6.1.12
  4-CDP-2-C-methyl-D-erythritol 2-phosphate = 2-C-methyl-D-erythritol 2,4-cyclic diphosphate + CMP [RHEA:23864]
  Cofactors: a divalent metal cation
  Evidence for the pathway: by sequence model
Step 5 of 6: 4-hydroxy-3-methylbut-2-en-1-yl diphosphate synthase (ferredoxin), gene ispG (slr2136), UniProt P73672, EC 1.17.7.1
  (2E)-4-hydroxy-3-methylbut-2-enyl diphosphate + 2 oxidized [2Fe-2S]-[ferredoxin] + H2O = 2-C-methyl-D-erythritol 2,4-cyclic diphosphate + 2 reduced [2Fe-2S]-[ferredoxin] + H(+) [RHEA:26119]
  Cofactors: [4Fe-4S] cluster
  Function: Converts 2C-methyl-D-erythritol 2,4-cyclodiphosphate (ME-2,4cPP) into 1-hydroxy-2-methyl-2-(E)-butenyl 4-diphosphate.
  Evidence for the pathway: by sequence model
Step 6 of 6: 4-hydroxy-3-methylbut-2-enyl diphosphate reductase, gene ispH (slr0348), UniProt Q55643, EC 1.17.7.4
  isopentenyl diphosphate + 2 oxidized [2Fe-2S]-[ferredoxin] + H2O = (2E)-4-hydroxy-3-methylbut-2-enyl diphosphate + 2 reduced [2Fe-2S]-[ferredoxin] + 2 H(+) [RHEA:24488]
  dimethylallyl diphosphate + 2 oxidized [2Fe-2S]-[ferredoxin] + H2O = (2E)-4-hydroxy-3-methylbut-2-enyl diphosphate + 2 reduced [2Fe-2S]-[ferredoxin] + 2 H(+) [RHEA:24825]
  Cofactors: [4Fe-4S] cluster
  Evidence for the pathway: experimental (PMID:11004185)

Pathway: isopentenyl diphosphate biosynthesis via DXP pathway (isoprenoid biosynthesis) in Synechocystis sp. (strain ATCC 27184 / PCC 6803 / Kazusa).
